PSMB2 (Homo sapiens): relations recorded in Comparative Toxicogenomics Database
This database curates links between chemicals and genes. Its gene-to-gene pairs are inferred by rule, often only because both genes are linked to the same chemical, so the cited papers may not show a direct effect.

PSMB2 has its expression controlled by EGF.
PSMB2 has its state changed by AQP7 [PMID 11972053, 32406909]; AQP9 [PMID 11972053, 19341753, 32406909]; AS3MT [PMID 28537708, 32406909]; CTSL [PMID 23968587, 32406909]; GSTO1 [PMID 16930657, 32406909]; PNP [PMID 12928150, 19248796, 32406909]; SLCO1B1 [PMID 16479312, 32406909].
PSMB2 is affected by 2,3,7,8-tetrachlorodibenzodioxine [PMID 21570461, 22574217]; 3,3',5,5'-tetrabromobisphenol A [PMID 30098271]; 4,4'-sulfonyldiphenol [PMID 34186270]; Bisphenol B [PMID 34186270]; CGP 52608 [PMID 28238834]; N,N,N',N'-tetrakis(2-pyridylmethyl)ethylenediamine [PMID 12756304]; N-benzyloxycarbonyl-L-leucyl-L-leucyl-L-leucinal [PMID 31806706]; Vitamin E [PMID 19244175]; all-trans-retinoic acid [PMID 17218384]; aristolochic acid A [PMID 33212167]; arsenite(3-) [PMID 32406909]; bisphenol A [PMID 31601247, 33670352]; bisphenol F [PMID 34186270]; cobalt dichloride [PMID 19320972]; copper(II) chloride [PMID 17211630]; copper(II) sulfate [PMID 19549813]; cyclosporin A [PMID 20106945, 25562108, 27989131]; diazinon [PMID 22964155]; doxorubicin [PMID 17346995]; hydralazine [PMID 17183730]; ivermectin [PMID 32959892]; lead(0) [PMID 19921347]; methotrexate [PMID 24449571]; microcystin RR [PMID 19111056]; neodymium atom [PMID 20332019].
PSMB2 is affected by ozone [PMID 35430440]; paracetamol [PMID 21420995]; sodium arsenite [PMID 28595984, 29361514, 34032870]; stattic [PMID 24627483]; valproic acid [PMID 17183730, 21318169, 23179753, 29154799]; vorinostat [PMID 17593366, 20543569]; zinc sulfate [PMID 12756304].
PSMB2 is in a complex with G3BP1; RORA.